Curated chemical-gene interactions, Comparative Toxicogenomics Database
Organism: Rattus norvegicus

The compound results in decreased expression of mRNA:
- Calca (PMID 14715155)

The compound binds to protein:
- Htr1b (PMID 11888550)

Compound: CGS 12066B (MeSH C052561)
